Curated chemical-gene interactions, Comparative Toxicogenomics Database
Organism: Cricetulus griseus

The compound results in increased activity of protein:
- TRPA1 (PMID 18234885)

Compound: AM 1241 (MeSH C439263)
